EC 3.5.4.31: S-methyl-5'-thioadenosine deaminase

Reaction catalysed:
- S-methyl-5'-thioadenosine + H2O + H(+) = S-methyl-5'-thioinosine + NH4(+)
Other names: 5-methylthioadenosine deaminase; MTA deaminase
Comments:
- The enzyme from Thermotoga maritima also functions as S-adenosylhomocysteine deaminase (EC 3.5.4.28) and has some activity against adenosine.
- Adenosine-5-monophosphate (AMP) and S-adenosyl-L-methionine (SAM) are not substrates.
- Formerly EC 3.5.4.n1.
Class: Hydrolases (EC 3.-.-.-) > Acting on carbon-nitrogen bonds, other than peptide bonds (EC 3.5.-.-) > In cyclic amidines (EC 3.5.4.-)
Rhea reactions: S-methyl-5'-thioadenosine + H2O + H(+) = S-methyl-5'-thioinosine + NH4(+) (RHEA:25025)
Cofactors recorded on its proteins: Zn(2+) (82)
Pathways recorded on its proteins:
- Amino-acid biosynthesis; S-adenosyl-L-methionine biosynthesis (18)
- Purine metabolism; purine nucleoside salvage (5)

Swiss-Prot proteins (82 in 80 organisms):
- Acetivibrio thermocellus (strain ATCC 27405 / DSM 1237 / JCM 9322 / NBRC 103400 / NCIMB 10682 / NRRL B-4536 / VPI 7372) (Clostridium thermocellum): mtaD (A3DEQ2)
- Aquifex aeolicus (strain VF5): mtaD (O66851)
- Archaeoglobus fulgidus (strain ATCC 49558 / DSM 4304 / JCM 9628 / NBRC 100126 / VC-16): mtaD1 (O29701), mtaD2 (O29265)
- Bacillus anthracis: mtaD (Q81S14)
- Bacillus anthracis (strain A0248): mtaD (C3P768)
- Bacillus anthracis (strain CDC 684 / NRRL 3495): mtaD (C3L6N3)
- Bacillus cereus (strain 03BB102): mtaD (C1EPN0)
- Bacillus cereus (strain AH187): mtaD (B7HMN9)
- Bacillus cereus (strain AH820): mtaD (B7JJI0)
- Bacillus cereus (strain ATCC 10987 / NRS 248): mtaD (O31352)
- Bacillus cereus (strain ATCC 14579 / DSM 31 / CCUG 7414 / JCM 2152 / NBRC 15305 / NCIMB 9373 / NCTC 2599 / NRRL B-3711): mtaD (Q81F14)
- Bacillus cereus (strain B4264): mtaD (B7HIQ2)
- Bacillus cereus (strain G9842): mtaD (B7IS56)
- Bacillus cereus (strain ZK / E33L): mtaD (Q63CU1)
- Bacillus cytotoxicus (strain DSM 22905 / CIP 110041 / 391-98 / NVH 391-98): mtaD (A7GNR9)
- Bacillus thuringiensis (strain Al Hakam): mtaD (A0RCM7)
- Bacillus thuringiensis subsp. konkukian (strain 97-27): mtaD (Q6HK87)
- Caldanaerobacter subterraneus subsp. tengcongensis (strain DSM 15242 / JCM 11007 / NBRC 100824 / MB4) (Thermoanaerobacter tengcongensis): mtaD (Q8R9L4)
- Caldicellulosiruptor saccharolyticus (strain ATCC 43494 / DSM 8903 / Tp8T 6331): mtaD (A4XJI3)
- Carboxydothermus hydrogenoformans (strain ATCC BAA-161 / DSM 6008 / Z-2901): mtaD (Q3AC64)
- Clostridium tetani (strain Massachusetts / E88): mtaD (Q891Y7)
- Desulfitobacterium hafniense (strain DSM 10664 / DCB-2): mtaD (B8FRL9)
- Desulfitobacterium hafniense (strain Y51): mtaD (Q24UA2)
- Desulforamulus reducens (strain ATCC BAA-1160 / DSM 100696 / MI-1) (Desulfotomaculum reducens): mtaD (A4J675)
- Desulforudis audaxviator (strain MP104C): mtaD (B1I2P4)
- Desulfovibrio desulfuricans (strain ATCC 27774 / DSM 6949 / MB): mtaD (B8J2Q8)
- Dictyoglomus thermophilum (strain ATCC 35947 / DSM 3960 / H-6-12): mtaD (B5YDN9)
- Dictyoglomus turgidum (strain DSM 6724 / Z-1310): mtaD (B8E183)
- Halalkalibacterium halodurans (strain ATCC BAA-125 / DSM 18197 / FERM 7344 / JCM 9153 / C-125) (Bacillus halodurans): mtaD (Q9KC82)
- Haloarcula marismortui (strain ATCC 43049 / DSM 3752 / JCM 8966 / VKM B-1809) (Halobacterium marismortui): mtaD (Q5UYR3)
- Halobacterium salinarum (strain ATCC 700922 / JCM 11081 / NRC-1) (Halobacterium halobium): mtaD (Q9HN51)
- Haloquadratum walsbyi (strain DSM 16790 / HBSQ001): mtaD (Q18EV7)
- Halothermothrix orenii (strain H 168 / OCM 544 / DSM 9562): mtaD (B8CX03)
- Lawsonia intracellularis (strain PHE/MN1-00): mtaD (Q1MR44)
- Methanobrevibacter smithii (strain ATCC 35061 / DSM 861 / OCM 144 / PS): dadD (A5UMN6)
- Methanocaldococcus jannaschii (strain ATCC 43067 / DSM 2661 / JAL-1 / JCM 10045 / NBRC 100440) (Methanococcus jannaschii): dadD (Q58936)
- Methanococcoides burtonii (strain DSM 6242 / NBRC 107633 / OCM 468 / ACE-M): dadD (Q12WS1)
- Methanococcus aeolicus (strain ATCC BAA-1280 / DSM 17508 / OCM 812 / Nankai-3): dadD (A6UUG9)
- Methanococcus maripaludis (strain C5 / ATCC BAA-1333): dadD (A4FW32)
- Methanococcus maripaludis (strain C6 / ATCC BAA-1332): dadD (A9A9H3)
- Methanococcus maripaludis (strain C7 / ATCC BAA-1331): dadD (A6VH76)
- Methanococcus maripaludis (strain DSM 14266 / JCM 13030 / NBRC 101832 / S2 / LL): dadD (Q6LX61)
- Methanococcus vannielii (strain ATCC 35089 / DSM 1224 / JCM 13029 / OCM 148 / SB): dadD (A6UQD4)
- Methanopyrus kandleri (strain AV19 / DSM 6324 / JCM 9639 / NBRC 100938): dadD (Q8TYD4)
- Methanoregula boonei (strain DSM 21154 / JCM 14090 / 6A8): dadD (A7I6C5)
- Methanosarcina acetivorans (strain ATCC 35395 / DSM 2834 / JCM 12185 / C2A): dadD (Q8TRA4)
- Methanosarcina barkeri (strain Fusaro / DSM 804): dadD (Q466Q9)
- Methanosarcina mazei (strain ATCC BAA-159 / DSM 3647 / Goe1 / Go1 / JCM 11833 / OCM 88) (Methanosarcina frisia): dadD (Q8PUQ3)
- Methanosphaera stadtmanae (strain ATCC 43021 / DSM 3091 / JCM 11832 / MCB-3): dadD (Q2NHL6)
- Methanospirillum hungatei JF-1 (strain ATCC 27890 / DSM 864 / NBRC 100397 / JF-1): dadD (Q2FRU6)
- Methanothermobacter thermautotrophicus (strain ATCC 29096 / DSM 1053 / JCM 10044 / NBRC 100330 / Delta H) (Methanobacterium thermoautotrophicum): dadD (O27549)
- Methanothrix thermoacetophila (strain DSM 6194 / JCM 14653 / NBRC 101360 / PT) (Methanosaeta thermophila): dadD (A0B7V2)
- Moorella thermoacetica (strain ATCC 39073 / JCM 9320): mtaD (Q2RJW1)
- Natronomonas pharaonis (strain ATCC 35678 / DSM 2160 / CIP 103997 / JCM 8858 / NBRC 14720 / NCIMB 2260 / Gabara) (Halobacterium pharaonis): mtaD (Q3ITF7)
- Nitratidesulfovibrio vulgaris (strain ATCC 29579 / DSM 644 / CCUG 34227 / NCIMB 8303 / VKM B-1760 / Hildenborough) (Desulfovibrio vulgaris): mtaD (Q72B14)
- Nitratidesulfovibrio vulgaris (strain DP4) (Desulfovibrio vulgaris): mtaD (A1VD37)
- Nitratidesulfovibrio vulgaris (strain DSM 19637 / Miyazaki F) (Desulfovibrio vulgaris): mtaD (B8DKS6)
- Pelotomaculum thermopropionicum (strain DSM 13744 / JCM 10971 / SI): mtaD (A5D1G6)
- Plasmodium berghei (strain Anka): ADA (A0A509ALD0)
- Plasmodium cynomolgi (strain B): ADA (K6UCV4)
- Plasmodium falciparum (isolate 3D7): ADA (Q8IJA9)
- Plasmodium knowlesi: ADA (A0A1Y3DYH2)
- Plasmodium vivax (strain Salvador I): ADA (A5KE01)
- Pyrococcus abyssi (strain GE5 / Orsay): mtaD (Q9V0Y5)
- Pyrococcus furiosus (strain ATCC 43587 / DSM 3638 / JCM 8422 / Vc1): mtaD (Q8U0P7)
- Pyrococcus horikoshii (strain ATCC 700860 / DSM 12428 / JCM 9974 / NBRC 100139 / OT-3): mtaD (O59184)
- Saccharophagus degradans (strain 2-40 / ATCC 43961 / DSM 17024): mtaD (Q21IS0)
- Shouchella clausii (strain KSM-K16) (Alkalihalobacillus clausii): mtaD (Q5WGA8)
- Symbiobacterium thermophilum (strain DSM 24528 / JCM 14929 / IAM 14863 / T): mtaD (Q67NQ5)
- Syntrophobacter fumaroxidans (strain DSM 10017 / MPOB): mtaD (A0LMI3)
- Syntrophomonas wolfei subsp. wolfei (strain DSM 2245B / Goettingen): mtaD (Q0AYV2)
- Syntrophus aciditrophicus (strain SB): mtaD1 (Q2LTB7), mtaD2 (Q2LUH4)
- Teredinibacter turnerae (strain ATCC 39867 / T7901): mtaD (C5BSJ0)
- Thermoanaerobacter pseudethanolicus (strain ATCC 33223 / 39E) (Clostridium thermohydrosulfuricum): mtaD (B0K8R8)
- Thermoanaerobacter sp. (strain X514): mtaD (B0K2W0)
- Thermococcus kodakarensis (strain ATCC BAA-918 / JCM 12380 / KOD1) (Pyrococcus kodakaraensis (strain KOD1)): mtaD (Q5JER0)
- Thermococcus onnurineus (strain NA1): mtaD (B6YUF8)
- Thermococcus sibiricus (strain DSM 12597 / MM 739): mtaD (C6A048)
- Thermodesulfovibrio yellowstonii (strain ATCC 51303 / DSM 11347 / YP87): mtaD (B5YLB7)
- Thermotoga maritima (strain ATCC 43589 / DSM 3109 / JCM 10099 / NBRC 100826 / MSB8): mtaD (Q9X034)
